Caption: Effect of glycine and nitrate supply on the composition and concentrations of polyphenols in lettuce leaf extracts. Relative abundance of metabolites is indicated from red (high) to green (low). The dotted lines in the metabolic pathway represent possible relationships that have not yet been proven experimentally and solid lines indicate pathways in the KEGG or PlantCyc databases.
Paper: Exogenous Glycine Nitrogen Enhances Accumulation of Glycosylated Flavonoids and Antioxidant Activity in Lettuce (Lactuca sativa L.). Xiao Yang, et al. Front Plant Sci. 2017;8:2098. PMC5737139, F3
Pathway figure: Effect of glycine and nitrate supply on the composition and concentrations of polyphenols in lettuce leaf extracts
